A biochemical reaction

Equation
1,3-alpha-D-Glucan(n) + UDP-D-glucose <=> 1,3-alpha-D-Glucan(n+1) + UDP

The reaction described above: UDP-glucose:alpha-D-(1-3)-glucan 3-alpha-D-glucosyltransferase
KEGG reaction R06045

Enzymes
alpha-1,3-glucan synthase (EC 2.4.1.183)

Comment
Same as: R03996
